EC 1.8.1.18: NAD(P)H sulfur oxidoreductase (CoA-dependent)

Other names: coenzyme A-dependent NADPH sulfur oxidoreductase; S(0) reductase
Class: Oxidoreductases (EC 1.-.-.-) > Acting on a sulfur group of donors (EC 1.8.-.-) > With NAD(+) or NADP(+) as acceptor (EC 1.8.1.-)
Reaction catalysed:
- hydrogen sulfide + NADP(+) = sulfur + NADPH
- hydrogen sulfide + NAD(+) = sulfur + NADH
Rhea reactions: hydrogen sulfide + NADP(+) = sulfur + NADPH (RHEA:36595); hydrogen sulfide + NAD(+) = sulfur + NADH (RHEA:36599)
Comments:
- This enzyme, characterized from the archaeon Pyrococcus furiosus, is responsible for NAD(P)H-linked sulfur reduction.
- The activity with NADH is about half of that with NADPH.
- The reaction is dependent on CoA, although the nature of this dependency is not well understood.
Cofactors recorded on its proteins: FAD (3)

Swiss-Prot proteins (3 in 3 organisms):
- Pyrococcus abyssi (strain GE5 / Orsay): PYRAB14120 (Q9UYU5)
- Pyrococcus furiosus (strain ATCC 43587 / DSM 3638 / JCM 8422 / Vc1): nsr (Q8U1M0)
- Thermococcus kodakarensis (strain ATCC BAA-918 / JCM 12380 / KOD1) (Pyrococcus kodakaraensis (strain KOD1)): TK1299 (Q5JGP4)
